Organism: Homo sapiens

Regulation collected from pathway and interaction resources:
- Signalling regulators without a cited paper, each activates [this gene product]: CREB1, FOS, FXYD2, JUN, NFE2L2 [Wang]
- E2F4 (Transcription factor E2F4) induces transcription of [this gene product] [DoRothEA-A, PAZAR, RegNetwork, TRED, DoRothEA confidence A; PMID 21247883]
- SMARCA4 (SWI/SNF-related matrix-associated actin-dependent regulator of chromatin subfamily A member 4) regulates transcription of [this gene product] [PAZAR; PMID 19505939]
- Small molecules without a cited paper, each acts on [this gene product]: 30323, 31703 [CancerDrugsDB]
- Binding partners, no direction known: AKR7A3 [HINT, HPRD, HuRI, IntAct, SPIKE; PMID 33961781, 16189514, 31515488, 32296183]; ZBTB1 [HuRI, IntAct; PMID 31515488, 32296183]

Intercellular roles and location: intracellular

Target: AKR7A2
Identifier: O43488
Protein name: Aflatoxin B1 aldehyde reductase member 2